Phosphatases controlling the phosphorelay

Organism: Bacillus subtilis 168
Source: SubtiWiki functional category

Genes and their functions:
- rapA (BSU_12430): control of sporulation initiation
   product: response regulator aspartate phosphatase
- rapB (BSU_36690): control of sporulation initiation
   product: response regulator aspartate phosphatase
- rapE (BSU_25830): control of sporulation initiation
   product: response regulator aspartate phosphatase
- rapH (BSU_06830): control of sporulation initiation and comA activity
   product: response regulator aspartate phosphatase
   reaction: binds to and thereby inhibits comA activity [PMID 17581123]; RapH dephosphorylates spo0F-P and thereby controls the phosphorelay [PMID 17581123]; in addition to dephosphorylating spo0F, RapH can antagonize sporulation by sterically blocking phosphoryl transfer to and from spo0F  [PMID 21346797]
   effectors: interaction with phrH inhibits dephosphorylation of spo0F and sequestration of comA by rapH [PMID 21908671]
- spo0E (BSU_13640): initiation of sporulation
   product: spo0A-P phosphatase
- yisI (BSU_10730): control of sporulation initiation
   product: spo0A-P phosphatase
- ynzD (BSU_17920): control of sporulation initiation
   product: Spo0A-P phosphatase

Parent categories: Information processing > Regulation of gene expression > phosphorelay
